Reaction: NH4(+) (MNXM729302) + H2O2 (MNXM732620) + 3-methyl-2-oxobutanoate (MNXM732866) = O2 (MNXM735438) + D-valine (MNXM8512) + H2O (WATER)
Mass and charge balanced.
Compounds:
- NH4(+) (MNXM729302; chebi:28938), H4N, charge 1, SMILES [H][N+]([H])([H])[H]
- H2O2 (MNXM732620; chebi:16240), H2O2, charge 0, SMILES [H]OO[H]
- 3-methyl-2-oxobutanoate (MNXM732866; chebi:11851), C5H7O3, charge -1, SMILES CC(C)C(=O)C(=O)[O-]
- O2 (MNXM735438; chebi:15379), O2, charge 0, SMILES O=O
- D-valine (MNXM8512; chebi:74338), C5H11NO2, charge 0, SMILES CC(C)[C@@H]([NH3+])C(=O)[O-]
- H2O (WATER; mnx:WATER), H2O, charge 0, SMILES [H]O[H]

The same reaction in each source database:
- Rhea: D-valine + O2 + H2O = 3-methyl-2-oxobutanoate + H2O2 + NH4(+)
- SABIO-RK: H2O + O2 + D-Valine = NH3 + H2O2 + alpha-Ketovaline

Names: D-amino-acid oxidase
EC numbers: 1.4.3.3 (D-amino-acid oxidase)
Source identifiers: Rhea 78203, SABIO-RK 7750
MetaNetX MNXR133445
